SynGO synapse annotation of Rpl35
GO-CAM causal activity model. Organism: Mus musculus.
Rationale: 18/5/2018 Pim rule: NAS_CPLX_1 rationale: Ribosomes are present in the axonal compartment (Fig.1, RL22 used as marker protein using the RiboTag mouse line; electron and fluorescence microscopy) and protein translation is shown to occur in this compartment (PMID:27321671). RL35 is a generally accepted constituent of the ribosome. No functions of RL35 are known independent from the ribosomal complex. Inference to term "ribosome (GO:0005840)" part_of "presynapse (GO:0098793)" is trivial. C_ref CC: SynGO ID #1681 ("presynaptic ribosome") P_inf CC: SynGO ID #3167 P_inf CC additional: - Bayes et al.(2012), PMID:23071613, TableS1, prep:psd - Distler et al.(2014), PMID:25211037, Table S1, prep:synapse Complex membership: v protein is a fixed member of the 60S ribosomal subunit complex. - Shown in crystal structure (PMID:28138070, see Fig.1, name: ul29) - GO annotations to "structural constituent of ribosome (GO:0003735)" (ISO and IEA). Experimental description: "In-depth protein profiling of the postsynaptic density from mouse hippocampus using data-independent acquisition proteomics."
Gene products: Rpl35

Annotated activities:
1. activity of Rpl35 [author statement without traceable support: PMID 25211037]
   occurs in: ribosome (part of presynapse) [PMID 25211037]